Noonan syndrome: improving recognition and diagnosis
Noonan syndrome: improving recognition and diagnosis. Martin Zenker, et al. Arch Dis Child. 2022 Dec;107(12):1073-1078. PMC9685729, F2

The RAS–MAPK signalling pathway showing mutations that may lead to diseases such as Noonan syndrome (reproduced with permission from Zenker, 2020). Some of the pathway components exist in multiple isoforms (eg, RAS: KRAS, HRAS, NRAS, RRAS; RAF: RAF1, BRAF; SOS: SOS1, SOS2, etc). aAlso known as Noonan syndrome with multiple lentigines. CFC, cardiofaciocutaneous; MAPK, mitogen-activated protein kinase; P, proline; RTK, receptor tyrosine kinase enzyme; Ub, ubiquitin.

Text mining of the figure suggests these Homo sapiens genes: CBL, GRB2, PTPN11, MRAS, SHOC2, NF1, RIT1, LZTR1, CUL3, SPRED1
